Pathway: adenosylcobalamin biosynthesis
Organism: Jannaschia sp. (strain CCS1)

Class: Cofactor biosynthesis

Member: Cobyric acid synthase, gene cobQ (Jann_2937), UniProt Q28N58
  Function: Catalyzes amidations at positions B, D, E, and G on adenosylcobyrinic A,C-diamide. NH(2) groups are provided by glutamine, and one molecule of ATP is hydrogenolyzed for each amidation.
  Evidence for the pathway: by sequence model
